# SpyM51446 regulon

Organism: Streptococcus pyogenes str. Manfredo
Source: Abasy Atlas

Targets (23):
- rivRX, putative regulatory protein-RofA related
- SpyM50550, response regulator protein
- SpyM50984, sugar phosphotransferase system (PTS),mannose/fructose family IIC protein
- SpyM50985, sugar phosphotransferase system (PTS),mannose/fructose family IIB protein
- SpyM50986, sugar phosphotransferase system (PTS),mannose/fructose family IIA protein
- SpyM50983, sugar phosphotransferase system (PTS),mannose/fructose family IID protein
- SpyM50578, acetyltransferase (GNAT) family protein
- SpyM51239, ABC-2 type transporter protein
- SpyM50580, C4-dicarboxylate anaerobic carrier protein
- SpyM50581, hypothetical protein
- SpyM50582, carbamate kinase
- SpyM51240, ABC-2 type transporter protein
- SpyM51709, sugar phosphotransferase system (PTS),lactose/cellobiose-specific family IIA protein
- arcA (SpyM50577), arginine deiminase
- arcB (SpyM50579), ornithine carbamoyltransferase
- SpyM51446, catabolite control protein A
- SpyM51241, ABC transporter ATP-binding protein
- SpyM51242, hypothetical protein
- SpyM51243, CAAX amino terminal protease family protein
- SpyM51244, streptolysin S biosynthesis protein
- SpyM51245, streptolysin S biosynthesis protein
- SpyM51246, streptolysin S biosynthesis protein
- SpyM51247, streptolysin S precursor
